Pathway: protein sumoylation
Organism: Rattus norvegicus (Rat)

Class: Protein modification

Member: E3 SUMO-protein ligase EGR2, gene Egr2, UniProt P51774, EC 2.3.2.-
  Location: Nucleus
  Function: Sequence-specific DNA-binding transcription factor (By similarity). Plays a role in hindbrain segmentation by regulating the expression of a subset of homeobox containing genes and in Schwann cell myelination by regulating the expression of genes involved in the formation and maintenance of myelin (By similarity). Binds to two EGR2-consensus sites EGR2A (5'-CTGTAGGAG-3') and EGR2B (5'-ATGTAGGTG-3') in the HOXB3 enhancer and promotes HOXB3 transcriptional activation (By similarity). Binds to specific DNA sites located in the promoter region of HOXA4, HOXB2 and ERBB2 (By similarity). Regulates hindbrain segmentation by controlling the expression of Hox genes, such as HOXA4, HOXB3 and HOXB2, and thereby specifying odd and even rhombomeres (By similarity). Promotes the expression of HOXB3 in the rhombomere r5 in the hindbrain (By similarity). Regulates myelination in the peripheral nervous system after birth, possibly by regulating the expression of myelin proteins, such as MPZ, and by promoting the differentiation of Schwann cells (By similarity). Involved in the development of the jaw openener musculature, probably by playing a role in its innervation through trigeminal motor neurons (By similarity). May play a role in adipogenesis, possibly by regulating the expression of CEBPB (By similarity).
  Function: E3 SUMO-protein ligase helping SUMO1 conjugation to its coregulators NAB1 and NAB2, whose sumoylation down-regulates EGR2 transcriptional activity.
Member: E3 SUMO-protein ligase NSE2, gene Nsmce2, UniProt Q4V8A0, EC 2.3.2.-
  Location: Nucleus. Chromosome, telomere. Nucleus, PML body
  Function: E3 SUMO-protein ligase component of the SMC5-SMC6 complex, a complex involved in DNA double-strand break repair by homologous recombination. Is not be required for the stability of the complex. The complex may promote sister chromatid homologous recombination by recruiting the SMC1-SMC3 cohesin complex to double-strand breaks. Acts as an E3 ligase mediating SUMO attachment to various proteins such as SMC6L1 and TSNAX, the shelterin complex subunits TERF1, TERF2, TINF2 and TERF2IP, RAD51AP1, and maybe the cohesin components RAD21 and STAG2. Required for recruitment of telomeres to PML nuclear bodies. Required for sister chromatid cohesion during prometaphase and mitotic progression.
  Evidence for the pathway: by similarity
Member: E3 SUMO-protein ligase PIAS2, gene Pias2, UniProt Q6AZ28, EC 2.3.2.-
  Location: Nucleus speckle. Nucleus, PML body. Nucleus
  Function: Functions as an E3-type small ubiquitin-like modifier (SUMO) ligase, stabilizing the interaction between UBE2I and the substrate, and as a SUMO-tethering factor. Plays a crucial role as a transcriptional coregulation in various cellular pathways, including the STAT pathway, the p53 pathway and the steroid hormone signaling pathway. The effects of this transcriptional coregulation, transactivation or silencing may vary depending upon the biological context and PIAS2 isoform studied. However, it seems to be mostly involved in gene silencing. Binds to sumoylated ELK1 and enhances its transcriptional activity by preventing recruitment of HDAC2 by ELK1, thus reversing SUMO-mediated repression of ELK1 transactivation activity (By similarity). Sumoylates PML at'Lys-65' and 'Lys-160' (By similarity).
Member: E3 SUMO-protein ligase PIAS3, gene Pias3, UniProt O70260, EC 2.3.2.-
  Location: Cytoplasm. Nucleus. Nucleus speckle
  Function: Functions as an E3-type small ubiquitin-like modifier (SUMO) ligase, stabilizing the interaction between UBE2I and the substrate, and as a SUMO-tethering factor. Plays a crucial role as a transcriptional coregulation in various cellular pathways, including the STAT pathway and the steroid hormone signaling pathway. The effects of this transcriptional coregulation, transactivation or silencing, may vary depending upon the biological context. Enhances the sumoylation of MTA1 and may participate in its paralog-selective sumoylation. Sumoylates CCAR2 which promotes its interaction with SIRT1. Diminishes the sumoylation of ZFHX3 by preventing the colocalization of ZFHX3 with SUMO1 in the nucleus (By similarity).
Member: SUMO-activating enzyme subunit 1, gene Sae1, UniProt Q6AXQ0
  Location: Nucleus
  Function: The heterodimer acts as an E1 ligase for SUMO1, SUMO2, SUMO3, and probably SUMO4. It mediates ATP-dependent activation of SUMO proteins followed by formation of a thioester bond between a SUMO protein and a conserved active site cysteine residue on UBA2/SAE2 (By similarity).
Member: Transcription intermediary factor 1-beta, gene Trim28, UniProt O08629, EC 2.3.2.27
  S-ubiquitinyl-[E2 ubiquitin-conjugating enzyme]-L-cysteine + [acceptor protein]-L-lysine = [E2 ubiquitin-conjugating enzyme]-L-cysteine + N(6)-ubiquitinyl-[acceptor protein]-L-lysine.
  Location: Nucleus
Member: SUMO-conjugating enzyme UBC9, gene Ube2i, UniProt P63281, EC 2.3.2.-
  Location: Nucleus. Cytoplasm
  Function: Accepts the ubiquitin-like proteins SUMO1, SUMO2 and SUMO3 from the UBLE1A-UBLE1B E1 complex and catalyzes their covalent attachment to other proteins with the help of an E3 ligase such as RANBP2, CBX4 and ZNF451 (By similarity). Can catalyze the formation of poly-SUMO chains (By similarity). Essential for nuclear architecture and chromosome segregation (By similarity). Necessary for sumoylation of FOXL2 and KAT5 (By similarity). Sumoylates p53/TP53 at 'Lys-386' (By similarity). Mediates sumoylation of ERCC6 which is essential for its transcription-coupled nucleotide excision repair activity (By similarity). Sumoylates SHMT1 at 'Lys-38' or 'Lys-39' leading to RAN-dependent nuclear import of SHMT1 (By similarity). Also sumoylates TYMS and DHFR (By similarity).
